Organism: Ruminococcus lactaris ATCC 29176
Source: RegPrecise 3
Regulator type: Transcription factor
Regulation mode: repressor
Size: 2 genes in 1 operons
Method: comparative genomics reconstruction; positions are relative to the first gene's start codon

Regulated operons:
- nrdD-nrdG. Sites: ATACTATATTTTGTAT at 19 (score 5.5); AGACAATATCTTGAAA at 48 (score 4.1). Genes: nrdD (RUMLAC_00868): Ribonucleotide reductase of class III (anaerobic), large subunit (EC 1.17.4.2); nrdG (RUMLAC_00869): anaerobic ribonucleoside-triphosphate reductase activating protein.

Regulon: NrdR regulon
Biological process: Deoxyribonucleotide biosynthesis
Effector: Deoxyribonucleotides
Regulator family: NrdR
Regulator locus tag: RUMLAC_02322
Regulog: NrdR - Clostridia-3
